Reaction: 1,2-Diacyl-sn-glycerol(16:0/20:5(5Z,8Z,11Z,14Z,17Z)) + Phosphatidylcholine(16:0/22:6(4Z,7Z,10Z,13Z,16Z,19Z)) = 1-16:0-2-lysophosphatidylcholine + Triacylglycerol (16:0/20:5(5Z,8Z,11Z,14Z,17Z)/22:6(4Z,7Z,10Z,13Z,16Z,19Z))
Not balanced or not checked.
Compounds:
- 1,2-Diacyl-sn-glycerol(16:0/20:5(5Z,8Z,11Z,14Z,17Z)) (MNXM1091517; biggM:12dgr160205n3)
- Phosphatidylcholine(16:0/22:6(4Z,7Z,10Z,13Z,16Z,19Z)) (MNXM1093731; biggM:pc160226n3)
- 1-16:0-2-lysophosphatidylcholine (MNXM1091649; biggM:1agpc160)
- Triacylglycerol (16:0/20:5(5Z,8Z,11Z,14Z,17Z)/22:6(4Z,7Z,10Z,13Z,16Z,19Z)) (MNXM1094185; biggM:tag160205n3226n3)

The same reaction in each source database:
- BiGG: 1-16:0-2-lysophosphatidylcholine + Triacylglycerol (16:0/20:5(5Z,8Z,11Z,14Z,17Z)/22:6(4Z,7Z,10Z,13Z,16Z,19Z)) = 1,2-Diacyl-sn-glycerol(16:0/20:5(5Z,8Z,11Z,14Z,17Z)) + Phosphatidylcholine(16:0/22:6(4Z,7Z,10Z,13Z,16Z,19Z))

Names: Phospholipid: diacylglycerol acyltransferase (16:0/20:5(5Z,8Z,11Z,14Z,17Z)/22:6(4Z,7Z,10Z,13Z,16Z,19Z))

Source identifiers: BiGG PLDAGAT_PALM_EPA_DHA_PC_2_c
MetaNetX MNXR161901
